SynGO synapse annotation of KCNQ3
Organism: Macaca mulatta
Type: Gene Ontology causal activity model
Rationale: Figure 6D-E: KCNQ3 immunogold labeling in the primate dorsolateral prefrontal cortex showed localization at dendritic spines and dendrites. The omission of the primary antibody or substitution with non-immune serum abolished all reactivity. Based on the known transmembrane topology of this protein, "integral component of ... membrane" term was selected.. Experimental description: Brain tissue from four adult Rhesus macaques (10-22 y.o., female) KCNQ3 antibodies: Abcam Cat # ab66640; RRID:AB_2131709; Cat # ab16228; RRID:AB_302332 (not specified which one was used for the immuno-EM experiments)
Gene products: KCNQ3

Annotated activities:
1. activity of KCNQ3 [PMID 32197063]
   occurs in: postsynaptic membrane (part of glutamatergic synapse (part of cerebral cortex)) [PMID 32197063]